Ligand: mepenzolic acid
Type: synthetic organic, approved drug

Targets:
- M2 receptor [CHRM2] (antagonist; pKi 9.2; human; PMID 24844758)
- M3 receptor [CHRM3] (antagonist; pKi 8.6; human; PMID 24844758)
- M4 receptor [CHRM4] (antagonist; pKi 9.4; human; PMID 29860464)